MNXR142096: reaction in the MetaNetX namespace

Reaction: Cyanidin 3-O-glucoside (MNXM1371016) = Cyanin (MNXM1371152)
Not balanced or not checked.
Compounds:
- Cyanidin 3-O-glucoside (MNXM1371016; seedM:cpd05511), C21H20O11, charge 0, SMILES O=C1C=C(O)C=C2OC(C3=CC=C(O)C(O)=C3)=C(O[C@@H]3O[C@H](CO)[C@@H](O)[C@H](O)[C@H]3O)C=C12
- Cyanin (MNXM1371152; seedM:cpd05546), C27H30O16, charge 0, SMILES O=C1C=C2OC(C3=CC=C(O)C(O)=C3)=C(O[C@@H]3O[C@H](CO)[C@@H](O)[C@H](O)[C@H]3O)C=C2C(O[C@@H]2O[C@H](CO)[C@@H](O)[C@H](O)[C@H]2O)=C1
EC numbers: 2.4.1.-

The same reaction in each source database:
- ModelSEED rxn04401: Cyanidin 3-O-glucoside = Cyanin
